# SMAD2 (SMAD family member 2)

Organism: Homo sapiens
Source: CollecTRI
Content: signed transcription factor to target gene interactions collected from curated and text-mined resources

Activated targets (88):
- ACAN (aggrecan): ExTRI, NTNU curated; PMID 11278290
- ACTA2 (actin alpha 2, smooth muscle): ExTRI, GEREDB, NTNU curated; PMID 15306544, 17303001, 21990365
- ACTG2 (actin gamma 2, smooth muscle): GEREDB (sign from the factor's usual mode); PMID 17105765, 18065393, 18631173, 20628268
- AGTR1 (angiotensin II receptor type 1): GEREDB (sign from the factor's usual mode); PMID 17601799
- AHR (aryl hydrocarbon receptor): TFactS, TRRUST; PMID 11259615
- ALPI (alkaline phosphatase, intestinal): TFactS; PMID 17290010
- ALPP (alkaline phosphatase, placental): GEREDB; PMID 15707600
- ANKRD1 (ankyrin repeat domain 1): TFactS; PMID 11139470
- APP (amyloid beta precursor protein): ExTRI, NTNU curated; PMID 15242331
- ATF3 (activating transcription factor 3): GEREDB; PMID 18467041
- BCL2 (BCL2 apoptosis regulator): TRRUST (sign from the factor's usual mode); PMID 24739390
- BIRC5 (baculoviral IAP repeat containing 5): GEREDB (sign from the factor's usual mode); PMID 18504435
- CCN1 (cellular communication network factor 1): TFactS; PMID 16616811
- CCN2 (cellular communication network factor 2): ExTRI, NTNU curated; PMID 11991857, 15883213, 19309720, 19397700, 22576977, 23631855
- CCNG2 (cyclin G2): ExTRI, NTNU curated; PMID 21532621
- CDKN1A (cyclin dependent kinase inhibitor 1A): ExTRI, GEREDB, NTNU curated, TRRUST; PMID 10506225, 12200968, 14583455, 14762439, 17516505, 24052079, 9618481
- COL1A2 (collagen type I alpha 2 chain): ExTRI, GEREDB, NTNU curated; PMID 11478938, 16319104, 19397700, 9886263
- COL2A1 (collagen type II alpha 1 chain): GEREDB (sign from the factor's usual mode); PMID 15240008
- COL7A1 (collagen type VII alpha 1 chain): TFactS; PMID 9582342
- CSRP2 (cysteine and glycine rich protein 2): ExTRI, GEREDB, NTNU curated; PMID 16735029
- CXCL1 (C-X-C motif chemokine ligand 1): CytReg; PMID 26252654
- CXCL8 (C-X-C motif chemokine ligand 8): CytReg; PMID 20607798
- CYP19A1 (cytochrome P450 family 19 subfamily A member 1): ExTRI, NTNU curated; PMID 23747729
- DAP (death associated protein): NTNU curated (sign from the factor's usual mode); PMID 11740493
- DMP1 (dentin matrix acidic phosphoprotein 1): TFactS; PMID 12489180
- DSG4 (desmoglein 4): NTNU curated (sign from the factor's usual mode); PMID 18692037
- DSPP (dentin sialophosphoprotein): ExTRI, NTNU curated, TFactS; PMID 12489180, 15353247
- FABP2 (fatty acid binding protein 2): GEREDB, TFactS; PMID 17290010
- FBLN5 (fibulin 5): ExTRI, NTNU curated (sign from the factor's usual mode); PMID 16837650
- FGF2 (fibroblast growth factor 2): ExTRI, NTNU curated; PMID 25374926
- FN1 (fibronectin 1): ExTRI, GEREDB, NTNU curated; PMID 15954899, 17481939, 19397700
- FOXP3 (forkhead box P3): GEREDB; PMID 20667820
- FSHB (follicle stimulating hormone subunit beta): ExTRI, GEREDB, NTNU curated, TFactS; PMID 12554780, 14701940, 14764653, 15375186, 15707600, 17082263, 18339718, 20371653
- FST (follistatin): ExTRI, NTNU curated, TFactS; PMID 11181520, 18184649
- FURIN (furin, paired basic amino acid cleaving enzyme): ExTRI, NTNU curated; PMID 11448947
- GADD45B (growth arrest and DNA damage inducible beta): ExTRI, NTNU curated; PMID 12933797, 14630914
- GLI1 (GLI family zinc finger 1): TRRUST (sign from the factor's usual mode); PMID 24739390
- GSC (goosecoid homeobox): ExTRI, NTNU curated; PMID 16055724, 9702197
- HAS1 (hyaluronan synthase 1): ExTRI, NTNU curated; PMID 23123404
- HAVCR2 (hepatitis A virus cellular receptor 2): NTNU curated (sign from the factor's usual mode); PMID 23213314
- HES1 (hes family bHLH transcription factor 1): ExTRI, NTNU curated; PMID 17981798
- HOXD11 (homeobox D11): ExTRI, NTNU curated (sign from the factor's usual mode); PMID 24016758
- hsa-miR-433-3p: ExTRI, NTNU curated; PMID 23868013
- IFNG (interferon gamma): CytReg, ExTRI, NTNU curated (sign from the factor's usual mode); PMID 16713975
- IL2 (interleukin 2): CytReg, ExTRI, NTNU curated; PMID 21862595
- IL6 (interleukin 6): ExTRI, GEREDB, NTNU curated; PMID 12853969, 14500551
- IL6R (interleukin 6 receptor): ExTRI, NTNU curated (sign from the factor's usual mode); PMID 20656683
- IL9 (interleukin 9): CytReg, ExTRI, NTNU curated; PMID 23913959
- INHA (inhibin subunit alpha): ExTRI, NTNU curated; PMID 16720723
- INS (insulin): GEREDB, NTNU curated; PMID 18951876
- ITGA11 (integrin subunit alpha 11): TFactS; PMID 19913614
- KRT14 (keratin 14): ExTRI, NTNU curated (sign from the factor's usual mode); PMID 22964108
- MET (MET proto-oncogene, receptor tyrosine kinase): TFactS; PMID 15339794
- MMP13 (matrix metallopeptidase 13): ExTRI, NTNU curated; PMID 14982932
- MMP2 (matrix metallopeptidase 2): ExTRI, NTNU curated; PMID 11262418
- MSTN (myostatin): ExTRI, GEREDB, NTNU curated; PMID 16885393
- MUC4 (mucin 4, cell surface associated): GEREDB (sign from the factor's usual mode); PMID 12668667
- MYC (MYC proto-oncogene, bHLH transcription factor): NTNU curated (sign from the factor's usual mode); PMID 25238097
- MYF5 (myogenic factor 5): ExTRI, NTNU curated; PMID 21159776
- NKX2-1 (NK2 homeobox 1): ExTRI, NTNU curated, TRRUST; PMID 23259454
- NODAL (nodal growth differentiation factor): ExTRI, NTNU curated (sign from the factor's usual mode); PMID 15459100
- NOS3 (nitric oxide synthase 3): ExTRI, NTNU curated; PMID 12411395, 17058229
- PDGFB (platelet derived growth factor subunit B): ExTRI, NTNU curated; PMID 10828062
- PIAS4 (protein inhibitor of activated STAT 4): GEREDB (sign from the factor's usual mode); PMID 15496439
- PIN1 (peptidylprolyl cis/trans isomerase, NIMA-interacting 1): GOA; PMID 24964035
- POU5F1 (POU class 5 homeobox 1): ExTRI, NTNU curated (sign from the factor's usual mode); PMID 23649632
- PPARG (peroxisome proliferator activated receptor gamma): ExTRI, NTNU curated (sign from the factor's usual mode); PMID 21836474, 21926264
- PSMD9 (proteasome 26S subunit, non-ATPase 9): GEREDB; PMID 19782349
- PTK2 (protein tyrosine kinase 2): GEREDB; PMID 18583311
- RGCC (regulator of cell cycle): ExTRI, NTNU curated; PMID 21613609
- RHOA (ras homolog family member A): ExTRI, NTNU curated; PMID 18631173
- RHOB (ras homolog family member B): GEREDB, NTNU curated; PMID 18631173
- SERPINB5 (serpin family B member 5): ExTRI, NTNU curated, TFactS; PMID 17204482
- SERPINE1 (serpin family E member 1): ExTRI, NTNU curated, TFactS; PMID 11879191, 15198928, 19132220, 23063463
- SMAD4 (SMAD family member 4): GEREDB, NTNU curated; PMID 11376804, 11456453, 16052471, 9812998
- SMAD7 (SMAD family member 7): ExTRI, NTNU curated, TFactS; PMID 10559222, 10753944, 10843994, 10887185, 15183844
- SMARCD3 (SWI/SNF related BAF chromatin remodeling complex subunit D3): ExTRI, NTNU curated; PMID 23110084
- SNAI2 (snail family transcriptional repressor 2): GEREDB (sign from the factor's usual mode); PMID 19389392
- SPP1 (secreted phosphoprotein 1): TFactS; PMID 11042172
- TAGLN (transgelin): ExTRI, NTNU curated, TFactS; PMID 14654367, 19344627
- TGFB1 (transforming growth factor beta 1): CytReg, ExTRI, NTNU curated; PMID 11456453, 16284942, 27974707
- TGFBR1 (transforming growth factor beta receptor 1): NTNU curated (sign from the factor's usual mode); PMID 20375011
- TGFBR2 (transforming growth factor beta receptor 2): ExTRI (sign from the factor's usual mode); PMID 16713975
- THBS1 (thrombospondin 1): GEREDB (sign from the factor's usual mode); PMID 15253713
- THBS2 (thrombospondin 2): GEREDB; PMID 15905080
- TIMP3 (TIMP metallopeptidase inhibitor 3): GEREDB, TFactS; PMID 18471442
- TNFRSF11B (TNF receptor superfamily member 11b): TFactS; PMID 11451955
- VEGFA (vascular endothelial growth factor A): ExTRI, GEREDB, NTNU curated, TFactS; PMID 11486006, 15188178, 18952601

Repressed targets (20):
- ABCG2 (ATP binding cassette subfamily G member 2 (JR blood group)): ExTRI, NTNU curated; PMID 21132002
- BAX (BCL2 associated X, apoptosis regulator): GEREDB; PMID 16603637
- BGLAP (bone gamma-carboxyglutamate protein): GEREDB; PMID 9812998
- CCND1 (cyclin D1): ExTRI, GEREDB, NTNU curated; PMID 18024957
- CDH1 (cadherin 1): ExTRI, NTNU curated, Pavlidis2021; PMID 17452626
- CDX2 (caudal type homeobox 2): NTNU curated; PMID 23649632
- COL3A1 (collagen type III alpha 1 chain): GEREDB; PMID 20595680
- CSN2 (casein beta): ExTRI, GEREDB, NTNU curated; PMID 18024957
- FOXC1 (forkhead box C1): GEREDB; PMID 19509472
- FXYD3 (FXYD domain containing ion transport regulator 3): ExTRI, NTNU curated; PMID 21372379
- HGF (hepatocyte growth factor): ExTRI, NTNU curated; PMID 20852387
- IL1B (interleukin 1 beta): GEREDB; PMID 16371439
- KRT16 (keratin 16): GEREDB; PMID 16354202
- MMP1 (matrix metallopeptidase 1): ExTRI, NTNU curated; PMID 11502752
- MYOCD (myocardin): ExTRI, NTNU curated; PMID 21402709
- PITX2 (paired like homeodomain 2): GEREDB; PMID 19509472
- RUNX2 (RUNX family transcription factor 2): ExTRI, GEREDB, NTNU curated; PMID 15599395, 9812998
- SNAI1 (snail family transcriptional repressor 1): ExTRI, GEREDB, NTNU curated; PMID 18618014, 19389392
- TIMP1 (TIMP metallopeptidase inhibitor 1): GEREDB; PMID 20595680
- XIAP (X-linked inhibitor of apoptosis): GEREDB; PMID 16603637, 16709598
